Enzyme: 5,10-methylenetetrahydromethanopterin reductase
EC 1.5.98.2
Class: Oxidoreductases > Acting on the CH-NH group of donors > With other, known, physiological acceptors
Systematic name: 5-methyltetrahydromethanopterin:coenzyme-F420 oxidoreductase
Also called: 5,10-methylenetetrahydromethanopterin cyclohydrolase; N5,N10-methylenetetrahydromethanopterin reductase; methylene-H4MPT reductase; coenzyme F420-dependent N5,N10-methenyltetrahydromethanopterin reductase; N5,N10-methylenetetrahydromethanopterin:coenzyme-F420 oxidoreductase

## Reaction
  5-methyltetrahydromethanopterin + oxidized coenzyme F420 = 5,10-methylenetetrahydromethanopterin + reduced coenzyme F420

## Reactions in KEGG
  5,10-Methylenetetrahydromethanopterin + Reduced coenzyme F420 <=> 5-Methyl-5,6,7,8-tetrahydromethanopterin + Coenzyme F420 (R04464)

## Substrates
  5-methyltetrahydromethanopterin; oxidized coenzyme F420

## Products
  5,10-methylenetetrahydromethanopterin; reduced coenzyme F420

## Pathways
  Methane metabolism (map00680)
  Metabolic pathways (map01100)
  Microbial metabolism in diverse environments (map01120)

## Comment
  Catalyses an intermediate step in methanogenesis from CO2 and H2 in methanogenic archaea.

## Orthologs
  5,10-methylenetetrahydromethanopterin reductase (mer, K00320)

## History
  EC 1.5.98.2 created 2000 as EC 1.5.99.11, modified 2004, transferred to EC 1.5.98.2 2014

## References
  Ma K and Thauer RK. Purification and properties of N5, N10-methylenetetrahydromethanopterin reductase from Methanobacterium thermoautotrophicum (strain Marburg). Eur J Biochem 191:187-93 (1990) PMID:2379499
  te Brommelstroet BW et al. Purification and properties of 5,10-methylenetetrahydromethanopterin dehydrogenase and 5,10-methylenetetrahydromethanopterin reductase, two coenzyme F420-dependent enzymes, from Methanosarcina barkeri. Biochim Biophys Acta 1079:293-302 (1991) PMID:1911853
  Ma K and Thauer RK. Single step purification of methylenetetrahydromethanopterin reductase from Methanobacterium thermoautotrophicum by specific binding to blue sepharose CL-6B. FEBS Lett 268:59-62 (1990) PMID:1696553
  te Brommelstroet BW et al. Purification and properties of 5,10-methylenetetrahydromethanopterin reductase, a coenzyme F420-dependent enzyme, from Methanobacterium thermoautotrophicum strain delta H. J Biol Chem 265:1852-7 (1990) PMID:2298726
  te Brommelstroet BW et al. Purification and properties of 5,10-methenyltetrahydromethanopterin cyclohydrolase from Methanosarcina barkeri. J Bacteriol 172:564-71 (1990) PMID:2298699
